Organism: Homo sapiens

Regulation collected from pathway and interaction resources:
NCF1 (Neutrophil cytosol factor 1) activates [this gene product] [SIGNOR, Wang; PMID 12672956]
NOXA1 (NADPH oxidase activator 1) activates [this gene product] [SIGNOR; PMID 20943948]
Signalling regulators without a cited paper, each activates [this gene product]: RAC1, VCAM1 [Wang]
AR (Androgen receptor) regulates transcription of [this gene product] [HTRIdb; PMID 20610535]
FOXP3 (Forkhead box protein P3) regulates transcription of [this gene product] [HTRIdb; PMID 20554955]

Intercellular roles and location: intracellular, plasma membrane, receptor, transmembrane

Target: NOX3
Identifier: Q9HBY0
Protein name: NADPH oxidase 3